Tumor necrosis factor ligand superfamily member 11 (gene TNFSF11, UniProt O14788, HMDBP02409, locus 13q14); also called CD254 antigen, ODF, OPGL, Osteoclast differentiation factor, Osteoprotegerin ligand, RANKL, Receptor activator of nuclear factor kappa-B ligand, TNF-related activation-induced cytokine, TRANCE, Tumor necrosis factor ligand superfamily member 11, membrane form, Tumor necrosis factor ligand superfamily member 11, soluble form

Organism: Homo sapiens
Type: enzyme
Location: soluble form:Secreted; Tumor necrosis factor ligand superfamily member 11
General function: Involved in tumor necrosis factor receptor binding
Specific function: Cytokine that binds to TNFRSF11B/OPG and to TNFRSF11A/RANK. Osteoclast differentiation and activation factor. Augments the ability of dendritic cells to stimulate naive T-cell proliferation. May be an important regulator of interactions between T-cells and dendritic cells and may play a role in the regulation of the T-cell-dependent immune response. May also play an important role in enhanced bone-resorption in humoral hypercalcemia of malignancy
Domains: TNF (PF00229)

Associated metabolites
Lenalidomide (PMID 19370685, 17369076)

Gene Ontology
Component: cell part; membrane
Function: tumor necrosis factor receptor binding; tumor necrosis factor receptor superfamily binding; cytokine receptor binding; receptor binding; protein binding; binding
Process: immune system process; immune response

References
PMID 15489334, PMID 9367155, PMID 9568710, PMID 10708588, PMID 9312132, PMID 17632511